SEED subsystem: One-carbon metabolism by tetrahydropterines

Functional roles, each with the reactions it catalyses.

5,10-methylenetetrahydrofolate reductase (EC 1.5.1.20)
  NADP + 5-Methyltetrahydrofolate <=> NADPH + H+ + 5-10-Methylenetetrahydrofolate (rxn00910)
  NAD + 5-Methyltetrahydrofolate <=> NADH + H+ + 5-10-Methylenetetrahydrofolate (rxn04954)
Methenyltetrahydrofolate cyclohydrolase (EC 3.5.4.9)
  NADP + 5-10-Methylenetetrahydrofolate <=> NADPH + 5-10-Methenyltetrahydrofolate (rxn00907)
  H2O + 5-10-Methenyltetrahydrofolate <=> H+ + 10-Formyltetrahydrofolate (rxn01211)
Methylenetetrahydrofolate dehydrogenase (NADP+) (EC 1.5.1.5)
  NADP + 5-10-Methylenetetrahydrofolate <=> NADPH + 5-10-Methenyltetrahydrofolate (rxn00907)
  H2O + 5-10-Methenyltetrahydrofolate <=> H+ + 10-Formyltetrahydrofolate (rxn01211)
Formate--tetrahydrofolate ligase (EC 6.3.4.3)
  ATP + Formate + Tetrahydrofolate <=> ADP + Phosphate + 10-Formyltetrahydrofolate (rxn00690)
  H2O + 5-10-Methenyltetrahydrofolate <=> H+ + 10-Formyltetrahydrofolate (rxn01211)
Formyltetrahydrofolate deformylase (EC 3.5.1.10)
  H2O + 10-Formyltetrahydrofolate => Formate + H+ + Tetrahydrofolate (rxn00691)
5-formyltetrahydrofolate cyclo-ligase (EC 6.3.3.2)
  ATP + 5-Formyltetrahydrofolate => ADP + Phosphate + 5-10-Methenyltetrahydrofolate (rxn01653)
Formiminotetrahydrofolate cyclodeaminase (EC 4.3.1.4)
  NH3 + 5-10-Methenyltetrahydrofolate => 2 H+ + 5-Formiminotetrahydrofolate (rxn01654)
F420-dependent methylenetetrahydromethanopterin dehydrogenase (EC 1.5.99.9)
  H+ + Coenzyme F420 + 5,10-Methylenetetrahydromethanopterin <=> Reduced coenzyme F420 + 5,10-Methenyltetrahydromethanopterin (rxn03079)
Methylene tetrahydromethanopterin dehydrogenase (EC 1.5.99.9)
  H+ + Coenzyme F420 + 5,10-Methylenetetrahydromethanopterin <=> Reduced coenzyme F420 + 5,10-Methenyltetrahydromethanopterin (rxn03079)
N(5),N(10)-methenyltetrahydromethanopterin cyclohydrolase (EC 3.5.4.27)
  H2O + 5,10-Methenyltetrahydromethanopterin <=> H+ + 5-Formyl-H4MPT (rxn02480)

Class: Carbohydrates > One-carbon Metabolism